A human disease entry

## Pathogens
- Streptococcus mitis
- Streptococcus pseudopneumoniae
- Streptococcus sanguinis
- Streptococcus parasanguinis
- Streptococcus gordonii
- Streptococcus constellatus
- Streptococcus ilei
- Streptococcus intermedius
- Streptococcus anginosus
- Streptococcus mutans
- Streptococcus sobrinus
- Streptococcus salivarius
- Streptococcus vestibularis
- Streptococcus thermophilus
- Streptococcus equinus
- Streptococcus gallolyticus
- Streptococcus infantarius

The disease described above: Viridans group streptococcal infection
KEGG disease H01443
Category: Bacterial infectious disease

The viridans group streptococci (VGS), a heterogenous group of streptococcal species, are the predominant species of the human oral flora and commonly inhabit other areas of the upper respiratory, gastrointestinal, and female genital tracts. VGS are usually organisms of low virulence. However, VGS are a major cause of sepsis and pneumonia in neutropenic individuals, and an important cause of sepsis and meningitis in neonates. These organisms are also occasional pathogens in healthy children and adults, causing infections such as subacute endocarditis. Although VGS resistance to penicillin and the macrolide-lincosamide-streptogramin B (MLS) drugs is an evolving problem, several drugs remain uniformly active against the VGS. Thus far, VGS resistance to vancomycin, linezolid, and daptomycin remains extremely rare.

## Classification
- Genome-based classification of infectious diseases > Bacterial infections > Infections caused by Gram-positive bacteria

## Cross-references
- MeSH: D013290

## References
- Doern CD and Burnham CA. It's not easy being green: the viridans group streptococci, with a focus on pediatric clinical manifestations. J Clin Microbiol 48:3829-35 (2010) PMID:20810781 [description, pathogen]
- Shenep JL. Viridans-group streptococcal infections in immunocompromised hosts. Int J Antimicrob Agents 14:129-35 (2000) PMID:10720803 [description, pathogen]
- Reilly AF and Lange BJ. Infections with viridans group streptococci in children with cancer. Pediatr Blood Cancer 49:774-80 (2007) PMID:17588233 [pathogen]
